SNA4 (SGD:S000002281)
GO-CAM causal activity model. Organism: Saccharomyces cerevisiae S288C.

Annotated activities:
- SNA4 has no recorded molecular function [no data found: GO_REF:0000015]
- SNA4 has no recorded biological process [no data found: GO_REF:0000015]
Other statements:
- SNA4 (located in fungal-type vacuole lumen) [direct assay: PMID 19168755]
- SNA4 (located in fungal-type vacuole membrane) [direct assay: PMID 11566881]